A KEGG ortholog group

## Functional classification
  KEGG Orthology (KO) > Brite Hierarchies > Protein families: metabolism > Peptidases and inhibitors
  KEGG Orthology (KO) > Brite Hierarchies > Protein families: signaling and cellular processes > Transporters
  KEGG Orthology (KO) > Brite Hierarchies > Protein families: signaling and cellular processes > Secretion system
  Enzymes > 3. Hydrolases > 3.4  Acting on peptide bonds (peptidases) > 3.4.21  Serine endopeptidases > 3.4.21.72  this ortholog
  Peptidases and inhibitors > Serine peptidases > Family S6
  Transporters > Other transporters > Pores ion channels
  Secretion system > Type V secretion system > Autotransporter-1 (AT-1) family

The ortholog described above: IgA-specific serine endopeptidase
KEGG ortholog K01347
Symbol: iga
EC: 3.4.21.72

## Cross-references
  TC: 1.B.12.3

## References
  Pohlner J et al. Gene structure and extracellular secretion of Neisseria gonorrhoeae IgA protease. Nature 325:458-62 (1987) PMID:3027577
  St Geme JW 3rd et al. A Haemophilus influenzae IgA protease-like protein promotes intimate interaction with human epithelial cells. Mol Microbiol 14:217-33 (1994) PMID:7830568 [Haemophilus]
